isopimara-7,15-dienal + NADP(+) + H2O = isopimarate + NADPH + 2 H(+)
Rhea reaction RHEA:26261

Participants:
- isopimara-7,15-dienal: CHEBI:52485; formula C20H30O, charge 0; SMILES C=C[C@@]1(C)CC[C@H]2C(=CC[C@@H]3[C@]2(C)CCC[C@@]3(C)C=O)C1
- NADP(+) [NADP(3−)]: CHEBI:58349; formula C21H25N7O17P3, charge -3; SMILES NC(=O)c1ccc[n+]([C@@H]2O[C@H](COP(=O)([O-])OP(=O)([O-])OC[C@H]3O[C@@H](n4cnc5c(N)ncnc54)[C@H](OP(=O)([O-])[O-])[C@@H]3O)[C@@H](O)[C@H]2O)c1
- H2O [water]: CHEBI:15377; formula H2O, charge 0; SMILES O
- isopimarate: CHEBI:58924; formula C20H29O2, charge -1; SMILES C=C[C@@]1(C)CC[C@H]2C(=CC[C@@H]3[C@]2(C)CCC[C@@]3(C)C(=O)[O-])C1
- NADPH [NADPH(4−)]: CHEBI:57783; formula C21H26N7O17P3, charge -4; SMILES NC(=O)C1=CN([C@@H]2O[C@H](COP(=O)([O-])OP(=O)([O-])OC[C@H]3O[C@@H](n4cnc5c(N)ncnc54)[C@H](OP(=O)([O-])[O-])[C@@H]3O)[C@@H](O)[C@H]2O)C=CC1
- 2 x H(+) [hydron]: CHEBI:15378; formula H, charge 1; SMILES [H+]
Reaction SMILES (left to right): [H]C(=O)[C@]1(C)CCC[C@@]2(C)[C@@]1([H])CC=C1C[C@@](C)(C=C)CC[C@@]12[H].NC(=O)C1=CC=C[N+]([C@@H]2O[C@H](COP(=O)([O-])OP(=O)([O-])OC[C@H]3O[C@@H](N4C=NC5=C4N=CN=C5N)[C@H](OP(=O)([O-])[O-])[C@@H]3O)[C@@H](O)[C@H]2O)=C1.[H]O[H]>>[H][C@@]12CC=C3C[C@@](C)(C=C)CC[C@]3([H])[C@@]1(C)CCC[C@@]2(C)C(=O)[O-].NC(=O)C1=CN([C@@H]2O[C@H](COP(=O)([O-])OP(=O)([O-])OC[C@H]3O[C@@H](N4C=NC5=C4N=CN=C5N)[C@H](OP(=O)([O-])[O-])[C@@H]3O)[C@@H](O)[C@H]2O)C=CC1.[H+].[H+]
Status: approved, chemically balanced.

Literature: PMID:15911762
